MNXR131300: carboxylesterase

Reaction: L-proline (MNXM114) + floxuridine (MNXM6122) = 5'-L-Prolyl-floxuridine (MNXM166508) + H2O (WATER)
Not balanced or not checked.
EC numbers: 3.1.1.1 (carboxylesterase); 3.1.1.43 (alpha-amino-acid esterase)

The same reaction in each source database:
- SABIO-RK 12410: H2O + 5'-L-Prolyl-floxuridine = L-Proline + 5-Fluorodeoxyuridine
